EC 3.4.14.4: dipeptidyl-peptidase III (BRENDA) (part 2 of 3)
Reaction: release of an N-terminal dipeptide from a peptide comprising four or additional information residues, with broad specificity. Also acts on dipeptidyl 2-naphthylamides.

Dhanda, S.; Singh, J.; Singh, H. Hydrolysis of various bioactive peptides by goat brain dipeptidylpeptidase-III homologue (2007), Cell Biochem. Funct., 26, 339-345.
Organisms: Capra hircus
Substrates and products: Ala-Ala-Ala-Ala + H2O -> Ala-Ala + Ala-Ala (action of goat brain DPP-III on the peptide is investigated, substrate is hydrolyzed); Arg-Val-Tyr-Ile-His-Pro-Phe-His-Leu + H2O -> ? (angiotensin III, action of goat brain DPP-III on the peptide is investigated, substrate is hydrolyzed); arginyl-arginyl-4-methoxy-beta-naphthylamide + H2O -> Arg-Arg + 4-methoxy-beta-naphthylamine (substrate used in the activity assay); Asp-Arg-Val-Tyr-Ile-His-Pro-Phe + H2O -> ? (angiotensin II, action of goat brain DPP-III on the peptide is investigated, substrate is hydrolyzed); Ala-Ala-Ala, action of goat brain DPP-III on the peptide is investigated, substrate is not hydrolyzed; product: no activity; Gly-Phe-Leu, action of goat brain DPP-III on the peptide is investigated, substrate is not hydrolyzed; product: no activity; Asp-Arg-Val-Tyr-Ile-His-Pro-Phe-His-Leu, angiotensin I, action of goat brain DPP-III on the peptide is investigated, substrate is not hydrolyzed; product: no activity; Ser-Tyr-Ser-Met-Glu-His-Phe-Arg-Trp-Gly + H2O -> ? (ACTH, action of goat brain DPP-III on the peptide is investigated, substrate is hydrolyzed); Trp-Met-Asp-Phe-NH2 + H2O -> Trp-Met + Asp-Phe-NH2 (gastrin tetrapeptide amide, action of goat brain DPP-III on the peptide is investigated, substrate is hydrolyzed); Tyr-Gly-Gly-Phe + H2O -> Tyr-Gly + Gly-Phe (enkephalin, action of goat brain DPP-III on the peptide is investigated, substrate is hydrolyzed); Tyr-Gly-Gly-Phe-Leu + H2O -> Tyr-Gly + Gly-Phe-Leu (Leu-enkephalin, action of goat brain DPP-III on the peptide is investigated, substrate is hydrolyzed)
Source tissue: brain
pH optimum: 8.5 (activity assay)
Names used: dipeptidyl-peptidase III; DPP-III

Simaga, S.; Abramic, M.; Osmak, M.; Babic, D.; Ilic-Forko, J. Total tissue lactate dehydrogenase activity in endometrial carcinoma (2008), Int. J. Gynecol. Cancer, 18, 1272-1278.
Organisms: Homo sapiens
Source tissue: myometrium; uterine endometrium
Application: medicine (DPP III could be a marker for endometrial carcinoma cells)
Names used: dipeptidyl-peptidase III; DPP III

Dhanda, S.; Singh, H.; Singh, J.; Singh, T.P. Isolation, purification and characterization of a DPP-III homologue from goat brain (2007), Protein Expr. Purif., 52, 297-305.
Organisms: Capra hircus
Substrates and products: Ala-Ala-beta-naphthylamide + H2O -> Ala-Ala + beta-naphthylamine (10.0% activity); Arg-Arg-4-methoxy-beta-naphthylamide + H2O -> Arg-Arg + 4-methoxy-beta-naphthylamine (activity assay, 100% activity); Asp-Ala-beta-naphthylamide + H2O -> Asp-Ala + beta-naphthylamine (0% activity); Asp-Arg-beta-naphthylamide + H2O -> Asp-Arg + beta-naphthylamine (1.5% activity); Gly-Ala-beta-naphthylamide + H2O -> Gly-Ala + beta-naphthylamine (3.2% activity); Gly-Arg-beta-naphthylamide + H2O -> Gly-Arg + beta-naphthylamine (11.8% activity); Gly-Phe-beta-naphthylamide + H2O -> Gly-Phe + beta-naphthylamine (2.4% activity); Gly-Pro-4-methoxy-beta-naphthylamide + H2O -> Gly-Pro + 4-methoxy-beta-naphthylamine (0% activity); His-Phe-beta-naphthylamide + H2O -> His-Phe + beta-naphthylamine (0% activity); His-Ser-beta-naphthylamide + H2O -> His-Ser + beta-naphthylamine (0% activity); Leu-Ala-beta-naphthylamide + H2O -> Leu-Ala + beta-naphthylamine (5.0% activity); Lys-Ala-4-methoxy-beta-naphthylamide + H2O -> Lys-Ala + 4-methoxy-beta-naphthylamine (5.0% activity); Phe-Arg-beta-naphthylamide + H2O -> Phe-Arg + beta-naphthylamine (17.6% activity); Ser-Met-beta-naphthylamide + H2O -> Ser-Met + beta-naphthylamine (0% activity); Ser-Tyr-beta-naphthylamide + H2O -> Ser-Tyr + beta-naphthylamine (0% activity)
Inhibitors (-): 1-ethyl-3(3-dimethyl-amino-propyl)-carbodiimide*HCl (1.0 mM inhibitor, 29% inhibition, 5.0 mM inhibitor, 64% inhibition); 2,2'-dithiodipyridine (1.0 mM inhibitor, 32% inhibition, 2.5 mM inhibitor, 98% inhibition); 2,4,6-trinitrobenzene sufonic acid trihydrate (1.0 mM inhibitor, 52% inhibition, 2.5 mM inhibitor, 89% inhibition); alpha1 anti-trypsin (1.0 mM inhibitor, 61% inhibition); Aprotinin (1.0 mM inhibitor, 59% inhibition, 5.0 mM inhibitor, 99% inhibition); benzamidine HCl (1.0 mM inhibitor, 29% inhibition, 5.0 mM inhibitor, 61% inhibition); DTNB (1.0 mM inhibitor, 54% inhibition, 2.5 mM inhibitor, 87% inhibition); EDTA (1.0 mM inhibitor, 50% inhibition, 5.0 mM inhibitor, 64% inhibition); Egg white trypsin inhibitor (1.0 mM inhibitor, 34% inhibition); iodoacetamide (1.0 mM inhibitor, 27% inhibition, 5.0 mM inhibitor, 42% inhibition); iodoacetic acid (1.0 mM inhibitor, 25% inhibition, 5.0 mM inhibitor, 48% inhibition); leupeptin (1.0 mM inhibitor, 32% inhibition); N-ethylmaleimide (1.0 mM inhibitor, 29% inhibition, 2.5 mM inhibitor, 88% inhibition, 5.0 mM inhibitor, 96% inhibition); N-hydroxy-succinimide (1.0 mM inhibitor, 30% inhibition, 5.0 mM inhibitor, 51% inhibition); o-phenanthroline (1.0 mM inhibitor, 46% inhibition, 2.5 mM inhibitor, 85% inhibition, 5.0 mM inhibitor, 96% inhibition); p-aminophenyl mercuric acetate (1.0 mM inhibitor, 42% inhibition, 2.5 mM inhibitor, 94% inhibition); p-hydroxymercuriphenyl-sulfonic acid (1.0 mM inhibitor, 22% inhibition, 2.5 mM inhibitor, 96% inhibition); p-nitrocatecholsulfate (1.0 mM inhibitor, 37% inhibition, 5.0 mM inhibitor, 58% inhibition); Pb(CH3COO)2 (1.0 mM inhibitor, 53% inhibition, 2.5 mM inhibitor, 97% inhibition); pepstatin A (5.0 mM inhibitor, 92% inhibition); PMSF (1.0 mM inhibitor, 53% inhibition, 2.5 mM inhibitor, 87% inhibition); puromycin (1.0 mM inhibitor, 30% inhibition, 5.0 mM inhibitor, 58% inhibition); Soybean trypsin inhibitor (1.0 mM inhibitor, 64% inhibition, 2.5 mM inhibitor, 76% inhibition); TLCK (1.0 mM inhibitor, 27% inhibition, 5.0 mM inhibitor, 63% inhibition); TPCK (1.0 mM inhibitor, 75% inhibition, 5.0 mM inhibitor, 88% inhibition)
KM: 0.039 mM for Arg-Arg-4-methoxy-beta-naphthylamide
kcat: 0.039 s-1 for Arg-Arg-4-methoxy-beta-naphthylamide
Specific activity: 0.0001 µmol/min/mg (purification step, homogenate); 0.0004 µmol/min/mg (purification step, acid precipitation); 0.0012 µmol/min/mg (purification step, ammonium sulfate fractionation, 35-65% pellet); 0.0092 µmol/min/mg (purification step, gel filtration chromatography on a Sephadex G-100 column); 0.0126 µmol/min/mg (purification step, cation exchange chromatography on a CM Sephadex A-50 column); 0.0652 µmol/min/mg (purification step, anion exchange chromatography on a DEAE Sephadex A-50 column); 0.107 µmol/min/mg (purification step, adsorption chromatography on a hydroxyapatite column)
Source tissue: brain
Subunits: monomer
Molecular weight: 69000 Da (determined by SDS-PAGE, gel filtration and MALDI-TOF analysis)
pH optimum: 8.5 (activity assay)
pH range: 6-11 (the enzyme has 50% activity at pH 6 in the lower range and at pH 11 in the higher range)
Temperature optimum: 37 °C (activity assay)
Temperature range: 40 °C (the enzyme shows a considerable heat stability up to 40°C, 30% activity is lost at 45°C)
pI: 4.5
Purification: DPP from goat brain is purified by several steps, including acid precipitation, ammonium sulfate fractionation, chromatography on a Sephadex G-100 column, cation, anion and adsorption chromatography
Names used: dipeptidyl peptidase III; DPP III

Tye, C.E.; Lorenz, R.L.; Bartlett, J.D. Lysosomal protease expression in mature enamel (2009), Cells Tissues Organs, 189, 111-114.
Organisms: Mus musculus
Localisation: lysosome
Source tissue: enamel organ; tooth
Names used: dipeptidyl peptidase III; DPP III

Baral, P.K.; Jajcanin-Jozic, N.; Deller, S.; Macheroux, P.; Abramic, M.; Gruber, K. The first structure of dipeptidyl-peptidase III provides insight into the catalytic mechanism and mode of substrate binding (2008), J. Biol. Chem., 283, 22316-22324.
Organisms: Saccharomyces cerevisiae, Saccharomyces cerevisiae BY4741
Metals and ions: Zn2+ (zinc-dependent enzyme) [Saccharomyces cerevisiae]
Variants: C130S (the mutant exhibits comparable enzymatic activity to the wild type protein) [Saccharomyces cerevisiae]
Subunits: dimer (the protein exists in a mono- and dimeric form, X-ray crystallography) [Saccharomyces cerevisiae]; monomer (the protein exists in a mono- and dimeric form, X-ray crystallography) [Saccharomyces cerevisiae]
Crystal structure: the C130S mutant is crystallized by sitting drop vapour diffusion method, in 20% (w/v) polyethylene glycol 3350 and 900 mM MgCl2 in 100 mM Tris-HCl (pH 7.0) [Saccharomyces cerevisiae]
Cloning: expressed in Escherichia coli strain BL21-CodonPlus(DE3)-RIL [Saccharomyces cerevisiae]
Purification: Ni-NTA resin column chromatography [Saccharomyces cerevisiae]
Names used: DPP III [Saccharomyces cerevisiae]

Dhanda, S.; Singh, H.; Singh, J.; Singh, T.P. Functional characterization and specific effects of various peptides on enzymatic activity of a DPP-III homologue from goat brain (2008), J. Enzyme Inhib. Med. Chem., 23, 174-181.
Organisms: Capra hircus
Substrates and products: L-Arg-L-Arg-4-methoxy-2-naphthylamide + H2O -> L-Arg-L-Arg + 4-methoxy-2-naphthylamine
Metals and ions: Co2+ (174.4% relative activity at 0.1 mM)
Activators (+): dimethyl sulfoxide (the activity progressively increases with increase in dimethyl sulfoxide concentration up to 5% (v/v))
Inhibitors (-): 3,3'-dithiobis(6-nitrobenzoic acid) (13% residual activity at 2.5 mM, beta-mercaptoethanol and dithiothreitlol completely restores enzyme activity); cysteine; dimethyl sulfoxide (inhibitory effect with more than 5% (v/v) dimethyl sulfoxide); dithioerythreitol; dithiothreitol; EDTA (49.2% residual activity at 1 mM); ethanol (the enzyme loses about half of its activity at 5% (v/v) ethanol); glutathione; Gly-L-Glu (36% inhibition at 1 mM); Gly-L-Phe (46% inhibition at 1 mM); Gly-L-Phe-L-Leu (non-competitive inhibitor, 82% inhibition at 1 mM); Hg2+ (11.1% residual activity at 0.1 mM); K+ (82.0% residual activity at 0.1 mM); L-Ala-L-Ala-L-Ala (4% inhibition at 1 mM); L-Ala-L-Ala-L-Ala-L-Ala (58% inhibition at 0.5 mM); L-Arg-L-Phe (56% inhibition at 1 mM); L-Arg-L-Phe-L-Ala (competitive inhibitor, 99% inhibition at 1 mM); L-Arg-L-Trp (46% inhibition at 1 mM); L-Arg-L-Val (49% inhibition at 1 mM); L-Asp-L-Ala (25% inhibition at 1 mM); L-His-L-Leu (76% inhibition at 1 mM); L-His-L-Lys (41% inhibition at 1 mM); L-His-L-Phe (46% inhibition at 1 mM); L-His-L-Pro (16% inhibition at 1 mM); L-Ile-L-His (34% inhibition at 1 mM); L-Leu-L-Arg (complete inhibition at 0.5 mM); L-Leu-L-Trp (competitive inhibitor, 90% inhibition at 1 mM); L-Leu-L-Trp-L-Met (competitive inhibitor, 92% inhibition at 1 mM); L-Leu-L-Trp-L-Met-L-Arg-L-Phe-L-Ala (competitive inhibitor, complete inhibition at 1 mM); L-Lys-L-Ala (23% inhibition at 1 mM); L-Met-L-Arg (99% inhibition at 1 mM); L-Phe-L-Ala (41% inhibition at 1 mM); L-Phe-L-Arg (75% inhibition at 1 mM); L-Phe-L-Leu (58% inhibition at 1 mM); L-Phe-L-Met (85% inhibition at 1 mM); L-Pro-L-Arg-OH (54% inhibition at 1 mM); L-Pro-L-Glu (34% inhibition at 1 mM); L-Pro-L-Phe (56% inhibition at 1 mM); L-Ser-L-Met (32% inhibition at 1 mM); L-Trp-L-Met (competitive inhibitor, 94% inhibition at 1 mM); L-Trp-L-Met-L-Asp-L-Phe (82% inhibition at 1 mM); L-tryptophyl-L-methionyl-L-alpha-aspartyl-L-phenylalaninamide (competitive inhibition); L-Tyr-Gly (31% inhibition at 1 mM); L-Tyr-Gly-Gly-L-Phe (53% inhibition at 1 mM); L-Tyr-L-Ile (72% inhibition at 1 mM); L-Val-L-Tyr (competitive inhibitor, 84% inhibition at 1 mM); Leu-enkephalin (i.e. L-Tyr-Gly-Gly-L-Phe-L-Leu, 92% inhibition at 1 mM, competitive inhibitor); Li+ (73.0% residual activity at 0.1 mM); Met-enkephalin (i.e. L-Tyr-Gly-Gly-L-Phe-L-Met, 61% inhibition at 0.5 mM, competitive inhibitor); not inhibited by beta-mercaptoethanol; Ni2+ (12.4% residual activity at 0.1 mM); thioglycolic acid; Urea (sensitive to very low concentrations of urea); Zn2+ (50.3% residual activity at 1 mM)
Ki: 0.004 mM for L-Arg-L-Phe-L-Ala (in 50 mM Tris-HCl, pH 8.5, with 100 mM NaCl and 1 mM beta-mercaptoethanol, at 37°C); 0.007 mM for L-Leu-L-Trp-L-Met-L-Arg-L-Phe-L-Ala (in 50 mM Tris-HCl, pH 8.5, with 100 mM NaCl and 1 mM beta-mercaptoethanol, at 37°C); 0.015 mM for Gly-L-Phe-L-Leu (in 50 mM Tris-HCl, pH 8.5, with 100 mM NaCl and 1 mM beta-mercaptoethanol, at 37°C); 0.031 mM for L-Leu-L-Trp-L-Met (in 50 mM Tris-HCl, pH 8.5, with 100 mM NaCl and 1 mM beta-mercaptoethanol, at 37°C); 0.039 mM for L-Leu-L-Trp (in 50 mM Tris-HCl, pH 8.5, with 100 mM NaCl and 1 mM beta-mercaptoethanol, at 37°C); 0.055 mM for L-tryptophyl-L-methionyl-L-alpha-aspartyl-L-phenylalaninamide (in 50 mM Tris-HCl, pH 8.5, with 100 mM NaCl and 1 mM beta-mercaptoethanol, at 37°C); 0.09 mM for Leu-enkephalin (in 50 mM Tris-HCl, pH 8.5, with 100 mM NaCl and 1 mM beta-mercaptoethanol, at 37°C); 0.13 mM for Met-enkephalin (in 50 mM Tris-HCl, pH 8.5, with 100 mM NaCl and 1 mM beta-mercaptoethanol, at 37°C); 0.25 mM for L-Val-L-Tyr (in 50 mM Tris-HCl, pH 8.5, with 100 mM NaCl and 1 mM beta-mercaptoethanol, at 37°C); 0.38 mM for L-Trp-L-Met (in 50 mM Tris-HCl, pH 8.5, with 100 mM NaCl and 1 mM beta-mercaptoethanol, at 37°C)
Source tissue: brain
Storage: -20°C, in 50 mM Tris-HCl, pH 7.5, 1 and 6 months, 38.15% and 99.75% loss of activity; -20°C, in 50 mM Tris-HCl, pH 7.5, in the presence of 10% (v/v) glycerol, 1 and 6 months, 26.5% and 92% loss of activity
Names used: dipeptidyl peptidase III; DPP-III

Cicin-Sain, L.; Simaga, S.; Froebe, A.; Abramic, M. Central aminopeptidase and serotonin system activities: possible relationship (2008), Neuropeptides, 42, 435-440.
Organisms: Rattus norvegicus
Substrates and products: L-Arg-L-Arg-2-naphthylamide + H2O -> L-Arg-L-Arg + 2-naphthylamine
Localisation: cytosol
Source tissue: brain; liver; lung
Names used: dipeptidyl peptidase III; DPP III; enkephalinase B

Jajcanin-Jozic, N.; Deller, S.; Pavkov, T.; Macheroux, P.; Abramic, M. Identification of the reactive cysteine residues in yeast dipeptidyl peptidase III (2010), Biochimie, 92, 89-96.
Organisms: Saccharomyces cerevisiae
Protein: YOL057W (Q08225)
Substrates and products: Ala-Ala-2-naphthylamide + H2O -> Ala-Ala + 2-naphthylamine; Ala-Phe-2-naphthylamide + H2O -> Ala-Phe + 2-naphthylamine; Arg-Arg-2-naphthylamide + H2O -> Arg-Arg + 2-naphthylamine (assay at pH 8.0, 37°C); His-Ser-2-naphthylamide + H2O -> His-Ser + 2-naphthylamine
Metals and ions: Co2+ (10-100 micromol, potent activation); Zn2+ (10 micromol, strong inhibition)
Inhibitors (-): 4,4'-dithiodipyridine (inactivation of wild-type dipeptidyl peptidase III after incubation at pH 8.0 at 25°C, after 5 min incubation loss of 30% enzyme activity, after 15 min incubation loss of 62% enzyme activity); Zn2+ (10 micromol, strong inhibition)
KM: 0.00889 mM for Arg-Arg-2-naphthylamide (mutant C130S, pH 8.0, 37°C); 0.01041 mM for Arg-Arg-2-naphthylamide (wild-type, pH 8.0, 37°C); 0.01097 mM for Arg-Arg-2-naphthylamide (mutant C639S, pH 8.0, 37°C); 0.01191 mM for Arg-Arg-2-naphthylamide (mutant C518S, pH 8.0, 37°C); 0.01518 mM for Arg-Arg-2-naphthylamide (wild type, with His-tag, pH 8.0, 37°C)
kcat: 0.09 s-1 for Arg-Arg-2-naphthylamide (mutant C130S, pH 8.0, 37°C); 0.131 s-1 for Arg-Arg-2-naphthylamide (mutant C518S, pH 8.0, 37°C); 0.249 s-1 for Arg-Arg-2-naphthylamide (wild-type, with His-tag, pH 8.0, 37°C); 0.256 s-1 for Arg-Arg-2-naphthylamide (mutant C639S, pH 8.0, 37°C); 0.334 s-1 for Arg-Arg-2-naphthylamide (wild-type, pH 8.0, 37°C)
kcat/KM: 10.21 mM-1 s-1 for Arg-Arg-2-naphthylamide (mutant C130S, pH 8.0, 37°C); 10.86 mM-1 s-1 for Arg-Arg-2-naphthylamide (mutant C518S, pH 8.0, 37°C); 16.74 mM-1 s-1 for Arg-Arg-2-naphthylamide (wild type, with His-tag, pH 8.0, 37°C); 23.88 mM-1 s-1 for Arg-Arg-2-naphthylamide (mutant C639S, pH 8.0, 37°C); 32.58 mM-1 s-1 for Arg-Arg-2-naphthylamide (wild-type, pH 8.0, 37°C)
Variants: C113S (mutation of the cysteine residue); C130S (mutant, only existence of dimeric form); C518S (mutation of the cysteine residue); C626S (mutation of the cysteine residue); C639S (mutant, resistance against p-hydroxy-mercuribenzoate); DPPIII6His, construct with hexahistidine
Subunits: dimer; monomer
Molecular weight: 82000 Da (SDS-PAGE)
pH optimum: 8 (assay at)
Temperature optimum: 37 °C (assay at)
Stability: 4,4'-dithiodipyridine, inactivation of wild-type dipeptidyl peptidase III after incubation at pH 8.0 at 25°C, after 5 min incubation loss of 30% enzyme activity, after 15 min incubation loss of 62% enzyme activity
Cloning: expression in Escherichia coli BL21
Purification: gel filtration and FPLC on Mono Q column
Names used: dipeptidyl peptidase III; DPP III

Spoljaric, J.; Salopek-Sondi, B.; Makarevic, J.; Vukelic, B.; Agic, D.; Simaga, S.; Jajcanin-Jozic, N.; Abramic, M. Absolutely conserved tryptophan in M49 family of peptidases contributes to catalysis and binding of competitive inhibitors (2009), Bioorg. Chem., 37, 70-76.
Organisms: Homo sapiens
Protein: DPP3 (Q9NY33)
Substrates and products: Ala-Ala-2-naphthylamide + H2O -> Ala-Ala + 2-naphtylamine (assay at 37°C, pH 8.0); Ala-Phe-2-naphthylamide + H2O -> Ala-Phe + 2-naphtylamine (assay at 37°C, pH 8.0); Arg-Arg-2-naphthylamide + H2O -> Arg-Arg + 2-naphthylamine (assay at 37°C, pH 8.0); Gly-Phe-2-naphthylamide + H2O -> Gly-Phe + 2-naphthylamine (assay at 37°C, pH 8.0)
Inhibitors (-): L-tyrosyl-glycine hydroxamic acid; L-tyrosyl-L-phenylalanine hydroxamic acid
Ki: 0.00015 mM for L-tyrosyl-L-phenylalanine hydroxamic acid (wild-type, pH 8.0, 37°C); 0.00092 mM for L-tyrosyl-L-phenylalanine hydroxamic acid (mutant W300F, pH 8.0, 37°C); 0.00427 mM for L-tyrosyl-L-phenylalanine hydroxamic acid (mutant W300L, pH 8.0, 37°C); 0.0105 mM for L-tyrosyl-glycine hydroxamic acid (wild-type, pH 8.0, 37°C); 0.06162 mM for L-tyrosyl-glycine hydroxamic acid (mutant W300F, pH 8.0, 37°C); 0.351 mM for L-tyrosyl-glycine hydroxamic acid (mutant W300L, pH 8.0, 37°C)
KM: 0.0116 mM for Arg-Arg-2-naphthylamide (wild-type, pH 8.0, 37°C); 0.0138 mM for Arg-Arg-2-naphthylamide (mutant W300F, pH 8.0, 37°C); 0.057 mM for Arg-Arg-2-naphthylamide (mutant W300L, pH 8.0, 37°C); 0.299 mM for Ala-Ala-2-naphthylamide (wild-type, pH 8.0, 37°C); 0.355 mM for Ala-Ala-2-naphthylamide (mutant W300F, pH 8.0, 37°C); 0.441 mM for Ala-Ala-2-naphthylamide (mutant W300L, pH 8.0, 37°C)
kcat: 0.02 s-1 for Ala-Ala-2-naphthylamide (mutant W300L, pH 8.0, 37°C); 0.085 s-1 for Ala-Ala-2-naphthylamide (mutant W300F, pH 8.0, 37°C); 0.35 s-1 for Ala-Ala-2-naphthylamide (wild-type, pH 8.0, 37°C); 1.4 s-1 for Arg-Arg-2-naphthylamide (mutant W300L, pH 8.0, 37°C); 10.7 s-1 for Arg-Arg-2-naphthylamide (mutant W300F, pH 8.0, 37°C); 21.8 s-1 for Arg-Arg-2-naphthylamide (wild-type, pH 8.0, 37°C)
kcat/KM: 0.053 mM-1 s-1 for Ala-Ala-2-naphthylamide (mutant W300L, pH 8.0, 37°C); 0.24 mM-1 s-1 for Ala-Ala-2-naphthylamide (mutant W300F, pH 8.0, 37°C); 1.17 mM-1 s-1 for Ala-Ala-2-naphthylamide (wild-type, pH 8.0, 37°C); 24.6 mM-1 s-1 for Arg-Arg-2-naphthylamide (mutant W300L, pH 8.0, 37°C); 775.4 mM-1 s-1 for Arg-Arg-2-naphthylamide (mutant W300F, pH 8.0, 37°C); 1879 mM-1 s-1 for Arg-Arg-2-naphthylamide (wild-type, pH 8.0, 37°C)
Specific activity: 1.43 µmol/min/mg (mutant W300L, pH 8.0, 37°C); 24.9 µmol/min/mg (mutant W300F, pH 8.0, 37°C); 45.6 µmol/min/mg (wild-type, pH 8.0, 37°C)
Variants: W300F (mutant with slight increase in activity compared to wild-type enzyme); W300L (mutant with higher activity compared to wild-type enzyme)
Molecular weight: 82000 Da (Western blot)
pH optimum: 8 (assay at)
Temperature optimum: 37 °C (assay at)
Thermal stability: 50 °C (50% enzyme inactivation at 50°C for wild-type enzyme and mutant W300F and mutant W300L); 55 °C (wild-type enzyme and mutant W300F and mutant W300L completely inactivated)
Cloning: expression in Escherichia coli BL21
Purification: about 28% yield after gel filtration and FPLC for wild-type enzyme
Names used: dipeptidyl peptidase III; DPP III

Casewell, N.R.; Harrison, R.A.; Wuester, W.; Wagstaff, S.C. Comparative venom gland transcriptome surveys of the saw-scaled vipers (Viperidae: Echis) reveal substantial intra-family gene diversity and novel venom transcripts (2009), BMC Genomics, 10, 564.
Organisms: Echis carinatus sochureki, Echis coloratus, Echis pyramidum leakeyi
Names used: dipeptdiyl peptidase III [Echis pyramidum leakeyi, Echis carinatus sochureki, Echis coloratus]

Shukla, A.A.; Jain, M.; Chauhan, S.S. Ets-1/Elk-1 is a critical mediator of dipeptidyl-peptidase III transcription in human glioblastoma cells (2010), FEBS J., 277, 1861-1875.
Organisms: Homo sapiens
Protein: DPP3 (Q9NY33)
Expression: up-regulated (increased enzyme expression with recombinant constructs with Ets-1/Elk-1 proteins bind to binding motifs)
Variants: design of recombinant enzymes withh binding of Ets-1/Elk-1 proteins to binding motifs, increased enzyme expression
Cloning: expression in human glioblastoma, ovarian carcinoma, pancreatic carcinoma and mouse fibroblast cells
Names used: dipeptidyl-peptidase III

Isaac, R.; Bland, N.; Shirras, A. Neuropeptidases and the metabolic inactivation of insect neuropeptides (2009), Gen. Comp. Endocrinol., 162, 8-17.
Organisms: Blaberus craniifer, Drosophila melanogaster
Protein: DppIII (Q9VHR8) [Drosophila melanogaster]
Substrates and products: proctolin + H2O -> Tyr-Leu + ? [Blaberus craniifer]
Inhibitors (-): EDTA [Blaberus craniifer]; tynorphin [Blaberus craniifer]
KM: 0.0038 mM for Proctolin [Blaberus craniifer]; 0.0045 mM for Proctolin [Blaberus craniifer]
Localisation: cell membrane [Drosophila melanogaster]; cytoplasm [Drosophila melanogaster]; membrane [Blaberus craniifer]; soluble [Blaberus craniifer, Drosophila melanogaster]
Source tissue: foregut [Blaberus craniifer]
Molecular weight: 76000 Da (SDS-PAGE, assumed, one isoform) [Blaberus craniifer]; 80000 Da (SDS-PAGE, assumed, one isoform) [Blaberus craniifer]; 82000 Da (SDS-PAGE, assumed, one isoform) [Blaberus craniifer]; 89000 Da (SDS-PAGE, assumed, one isoform) [Blaberus craniifer]
Cloning: expression in S2 cells [Drosophila melanogaster]
Names used: dipeptidyl aminopeptidase III [Blaberus craniifer, Drosophila melanogaster]; DPP-3 [Blaberus craniifer, Drosophila melanogaster]

Flores, M.; Aristoy, M.C.; Antequera, T.; Barat, J.M.; Toldra, F. Effect of prefreezing hams on endogenous enzyme activity during the processing of Iberian dry-cured hams (2009), Meat Sci., 82, 241-246.
Organisms: Sus scrofa domesticus
Substrates and products: Arg-Arg-7-amido-4-methylcoumarin + H2O -> Arg-Arg + 7-amino-4-methylcoumarin (assay at 37°C)
Specific activity: 0.65 µmol/min/mg (at the end of ripening stage, postsalting, thawed ham); 0.78 µmol/min/mg (at the end of ripening stage, salting, thawed ham); 0.83 µmol/min/mg (at the end of ripening stage, postsalting, fresh ham); 1.21 µmol/min/mg (at the end of ripening stage, salting, fresh ham)
Source tissue: biceps femoris
Temperature optimum: 37 °C (assay at)
Names used: dipeptidylpeptidase III

Hirose, J.; Hata, T.; Kawaoka, C.; Ikeura, T.; Kitahara, S.; Horii, K.; Tomida, H.; Iwamoto, H.; Ono, Y.; Fukasawa, K.M. Flexibility of the coordination geometry around the cupric ions in Cu(II)-rat dipeptidyl peptidase III is important for the expression of enzyme activity (2012), Arch. Biochem. Biophys., 525, 71-81.
Organisms: Rattus norvegicus
Substrates and products: L-Lys-L-Ala-2-naphthylamide + H2O -> L-Lys-L-Ala + 2-naphthylamine (activity of the cupric derivative for Lys-Ala-beta-naphthylamide is about 30% of that of the wild-type enzyme)
Metals and ions: Cu2+ (activity of the cupric derivative for Lys-Ala-beta-naphthylamide is about 30% of that of the wild-type zinc enzyme. The enzyme activity of mutant Cu(II)-del-DPP III, in which Leu453 is deleted from the metal-binding motif, is only 1-2% of the enzyme activity of del-DPP III. The EPR spectra of Cu(II) del-DPP III do not change in the presence of excess Lys-Ala-beta-naphthylamide. The deletion of Leu453 from the HELLGH motif of rat DPP III leads to a complete loss of flexibility in the ligand geometry around the cupric ions)
KM: 0.07 mM for L-Lys-L-Ala-2-naphthylamide (wild-type in presence of Cu2+, pH 7.4, 25°C); 0.12 mM for L-Lys-L-Ala-2-naphthylamide (wild-type, pH 7.4, 25°C); 0.2 mM for L-Lys-L-Ala-2-naphthylamide (mutant Leu453del, pH 7.4, 25°C)
kcat: 0.4 s-1 for L-Lys-L-Ala-2-naphthylamide (wild-type in presence of Cu2+, pH 7.4, 25°C); 1.1 s-1 for L-Lys-L-Ala-2-naphthylamide (mutant Leu453del, pH 7.4, 25°C); 1.4 s-1 for L-Lys-L-Ala-2-naphthylamide (wild-type, pH 7.4, 25°C)
kcat/KM: 5.5 mM-1 s-1 for L-Lys-L-Ala-2-naphthylamide (mutant Leu453del, pH 7.4, 25°C); 5.7 mM-1 s-1 for L-Lys-L-Ala-2-naphthylamide (wild-type in presence of Cu2+, pH 7.4, 25°C); 12 mM-1 s-1 for L-Lys-L-Ala-2-naphthylamide (wild-type, pH 7.4, 25°C)
Variants: Leu453del (activity of mutant Cu(II)-del-DPP III, in which Leu453 is deleted from the metal-binding motif, is only 1-2% of the enzyme activity of del-DPP. The EPR spectra of Cu(II) del-DPP III do not change in the presence of excess Lys-Ala-beta-naphthylamide. The deletion of Leu453 from the HELLGH motif of rat DPP III leads to a complete loss of flexibility in the ligand geometry around the cupric ions)

Abramic, M.; Karacic, Z.; Semanjski, M.; Vukelic, B.; Jajcanin-Jozic, N. Aspartate 496 from the subsite S2 drives specificity of human dipeptidyl peptidase III (2015), Biol. Chem., 396, 359-366.
Organisms: Homo sapiens
Variants: D496G (mutation in S2 subsite, mutant has lost selectivity due to the increase of the Km value. Mutant shows significantly decreased binding of peptides with N-terminal arginine, and of tynorphin); S504G (mutation in S2 subsite, mutant does not show decreased binding of peptides with N-terminal arginine)

Tomic, A.; Tomic, S. Hunting the human DPP III active conformation: combined thermodynamic and QM/MM calculations (2014), Dalton Trans., 43, 15503-15514.
Organisms: Homo sapiens
Protein: DPP3 (Q9NY33)
Metals and ions: Zn2+ (QM/MM calculations reveal that the 5-coordinated metal ion is more favourable than the 6-coordinated one in only the most compact DPP III form. In this structure E451 is H-bonded to the metal ion coordinating water. Constraints for the broad substrate specificity of DPP III are the possibility of the substrate adopting the beta-strand shape and its charged N-terminus. The active conformation of the enzyme is the most compact form)

Jajcanin-Jozic, N.; Tomic, S.; Abramic, M. Importance of the three basic residues in the vicinity of the zinc-binding motifs for the activity of the yeast dipeptidyl peptidase III (2014), J. Biochem., 155, 43-50.
Organisms: Saccharomyces cerevisiae
Protein: YOL057W (Q08225)
Substrates and products: L-Ala-L-Ala 2-naphthylamide + H2O -> L-Ala-L-Ala + 2-naphthylamine; L-Arg-L-Arg 2-naphthylamide + H2O -> L-Arg-L-Arg + 2-naphthylamine
KM: 0.0026 mM for L-Arg-L-Arg 2-naphthylamide (mutant R582Q, pH 8.0, 25°C, presence of CoCl2); 0.0032 mM for L-Arg-L-Arg 2-naphthylamide (mutant R582Q, pH 8.0, 25°C, absence of CoCl2); 0.004 mM for L-Arg-L-Arg 2-naphthylamide (mutant K638L, pH 8.0, 25°C, absence of CoCl2); 0.0051 mM for L-Arg-L-Arg 2-naphthylamide (mutant K638L, pH 8.0, 25°C, presence of CoCl2); 0.0143 mM for L-Arg-L-Arg 2-naphthylamide (wild-type, pH 8.0, 25°C, absence of CoCl2); 0.0152 mM for L-Arg-L-Arg 2-naphthylamide (wild-type, pH 8.0, 25°C, presence of CoCl2); 0.0251 mM for L-Arg-L-Arg 2-naphthylamide (mutant H578N, pH 8.0, 25°C, presence of CoCl2); 0.0945 mM for L-Ala-L-Ala 2-naphthylamide (mutant R582Q, pH 8.0, 25°C, presence of CoCl2); 0.1643 mM for L-Ala-L-Ala 2-naphthylamide (mutant K638L, pH 8.0, 25°C, presence of CoCl2); 0.2316 mM for L-Ala-L-Ala 2-naphthylamide (wild-type, pH 8.0, 25°C, presence of CoCl2)
kcat: 0.002 s-1 for L-Ala-L-Ala 2-naphthylamide (mutant K638L, pH 8.0, 25°C, presence of CoCl2); 0.003 s-1 for L-Arg-L-Arg 2-naphthylamide (mutant H578N, pH 8.0, 25°C, presence of CoCl2); 0.022 s-1 for L-Arg-L-Arg 2-naphthylamide (mutant K638L, pH 8.0, 25°C, absence of CoCl2); 0.028 s-1 for L-Arg-L-Arg 2-naphthylamide (wild-type, pH 8.0, 25°C, absence of CoCl2); 0.163 s-1 for L-Arg-L-Arg 2-naphthylamide (mutant K638L, pH 8.0, 25°C, presence of CoCl2); 0.248 s-1 for L-Arg-L-Arg 2-naphthylamide (wild-type, pH 8.0, 25°C, presence of CoCl2); 0.74 s-1 for L-Arg-L-Arg 2-naphthylamide (mutant R582Q, pH 8.0, 25°C, absence of CoCl2); 0.777 s-1 for L-Ala-L-Ala 2-naphthylamide (wild-type, pH 8.0, 25°C, presence of CoCl2); 0.953 s-1 for L-Arg-L-Arg 2-naphthylamide (mutant R582Q, pH 8.0, 25°C, presence of CoCl2); 7.25 s-1 for L-Ala-L-Ala 2-naphthylamide (mutant R582Q, pH 8.0, 25°C, presence of CoCl2)
kcat/KM: 0.012 mM-1 s-1 for L-Ala-L-Ala 2-naphthylamide (mutant K638L, pH 8.0, 25°C, presence of CoCl2); 0.133 mM-1 s-1 for L-Arg-L-Arg 2-naphthylamide (mutant H578N, pH 8.0, 25°C, presence of CoCl2); 1.982 mM-1 s-1 for L-Arg-L-Arg 2-naphthylamide (wild-type, pH 8.0, 25°C, absence of CoCl2); 3.26 mM-1 s-1 for L-Ala-L-Ala 2-naphthylamide (wild-type, pH 8.0, 25°C, presence of CoCl2); 5.42 mM-1 s-1 for L-Arg-L-Arg 2-naphthylamide (mutant K638L, pH 8.0, 25°C, absence of CoCl2); 16.34 mM-1 s-1 for L-Arg-L-Arg 2-naphthylamide (wild-type, pH 8.0, 25°C, presence of CoCl2); 76.7 mM-1 s-1 for L-Ala-L-Ala 2-naphthylamide (mutant R582Q, pH 8.0, 25°C, presence of CoCl2); 231 mM-1 s-1 for L-Arg-L-Arg 2-naphthylamide (mutant R582Q, pH 8.0, 25°C, absence of CoCl2); 366.7 mM-1 s-1 for L-Arg-L-Arg 2-naphthylamide (mutant R582Q, pH 8.0, 25°C, presence of CoCl2); 3202 mM-1 s-1 for L-Arg-L-Arg 2-naphthylamide (mutant K638L, pH 8.0, 25°C, presence of CoCl2)
Variants: H578D (mutation 122fold lowers the catalytic efficiency for Arg-Arg 2-naphthylamide hydrolysis, and 14fold decreases affinity for hydroxamate inhibitor Tyr-Phe-NHOH); K638L (mutation slightly increases the specificity constant for Arg-Arg 2-naphthylamide hydrolysis. The affinity for Tyr-Phe-NHOH, and activity for the substrates with uncharged P2 side chains such as Ala-Ala-, Ala-Arg- and Phe-Arg 2-naphthylamide are dramatically reduced); R582Q (mutant exhibits an order of magnitude higher activity with all four dipeptide derivatives examined, compared to the wild type, due to a change in the H-bond networking in the R582Q variant active-site region)

Tomic, A.; Gonzalez, M.; Tomic, S. The large scale conformational change of the human DPP III-substrate prefers the "closed" form (2012), J. Chem. Inf. Model., 52, 1583-1594.
Organisms: Homo sapiens
Protein: DPP3 (Q9NY33)
Substrates and products: L-Arg-L-Arg-2-naphthylamide + H2O -> L-Arg-L-Arg + 2-naphthylamine (binding free energy calculations reveal tighter binding of the preferred synthetic substrate Arg-Arg-2-naphtylamide to the closed than to the open enzyme conformation. The electrostatic component of the free energy of solvation is higher for the closed protein than for its less compact form)
Variants: D372A (residue Asp372 plays a crucial role in the large scale interdomain closure. During the MD simulation time, the variant remains more open than the wild type protein. Apparently, Ala is not as efficient as Asp in establishing the interdomain interactions)

Bezerra, G.A.; Dobrovetsky, E.; Viertlmayr, R.; Dong, A.; Binter, A.; Abramic, M.; Macheroux, P.; Dhe-Paganon, S.; Gruber, K. Entropy-driven binding of opioid peptides induces a large domain motion in human dipeptidyl peptidase III (2012), Proc. Natl. Acad. Sci. USA, 109, 6525-6530.
Organisms: Homo sapiens
Protein: DPP3 (Q9NY33)
Crystal structure: structures of human DPP III and its complex with the opioid peptide tynorphin, to 1.8 A and 2.4 and.0 A resolution, respectively. Structures rationalize the enzymes substrate specificity and reveal an exceptionally large domain motion upon ligand binding. Microcalorimetric analyses point at an entropy-dominated process, with the release of water molecules from the binding cleft as the major thermodynamic driving force

Jodha, D.; Attri, P.; Khaket, T.; Singh, J. Isolation, purification and biochemical characterization of dipeptidyl peptidase-III from germinated Vigna radiata seeds (2013), Process Biochem., 48, 730-737.
Organisms: Vigna radiata
Substrates and products: L-Ala-L-Ala-2-naphthylamide + H2O -> L-Ala-L-Ala + 2-naphthylamine (36.64% of the activiy with L-Arg-L-Arg-4-methoxy-2-naphthylamide); L-Arg-L-Arg-4-methoxy-2-naphthylamide + H2O -> L-Arg-L-Arg + 4-methoxy-2-naphthylamine; L-Asp-L-Ala-2-naphthylamide + H2O -> L-Asp-L-Ala + 2-naphthylamine (8.67% of the activiy with L-Arg-L-Arg-4-methoxy-2-naphthylamide); L-Asp-L-Arg-2-naphthylamide + H2O -> L-Asp-L-Arg + 2-naphthylamine (9.8% of the activiy with L-Arg-L-Arg-4-methoxy-2-naphthylamide); L-His-L-Ser-4-methoxy-2-naphthylamide + H2O -> L-His-L-Ser + 4-methoxy-2-naphthylamine (58.46% of the activiy with L-Arg-L-Arg-4-methoxy-2-naphthylamide); L-Ser-L-Tyr-2-naphthylamide + H2O -> L-Ser-L-Tyr + 2-naphthylamine (7.35% of the activiy with L-Arg-L-Arg-4-methoxy-2-naphthylamide); no or very poor substrates: Gly-Phe-naphthylamide, Leu-Ala-2-naphthylamide, Ser-Met-2-naphthylamide, Gly-Ala-2-naphthylamide, Phe-Arg-2-naphthylamide, His-Phe-naphthylamide, Arg-4-methoxy-2-naphthylamide, Ser-2-naphthylamide, Leu-2-naphthylamide, Pro-2-naphthylamide, Val-2-naphthylamide, M-Gly-Arg-2-naphthylamide, Gly-Pro-Leu-2-naphthylamide, Val-Lys-Lys-Arg-4-methoxy-2-naphthylamide, benzoyl-DL-Arg-2-naphthylamide, Z-Arg-Arg-4-methoxy-2-naphthylamide
Inhibitors (-): 1,10-phenanthroline (2.5 mM, 62% inhibition); 4-(2-aminoethyl) benzenesulfonyl fluoride (0.01 mM, 89% inhibition); 4-Chlorobenzoic acid (0.5 mM, 42% inhibition); 4-nitrophenyl iodoacetate (0.5 mM, 57% inhibition); 5,5'-dithiobis(2-nitrobenzoate) (1 mM, 57% inhibition); bestatin (0.01 mM, 41% inhibition); EDTA (1 mM, 19% inhibition); iodoacetamide (0.1 mM, 57% inhibition); leupeptin (0.005 mM, 78% inhibition); N-ethylmaleimide (1 mM, 93% inhibition); pepstatin (1 mM, 43% inhibition); PMSF (0.5 mM, 30% inhibition)
Source tissue: seed (highest activity in seeds germinated for 48 h)
Subunits: heterodimer (1 * 32800, 1 * 27000, SDS-PAGE)
Molecular weight: 27000 Da (1 * 32800, 1 * 27000, SDS-PAGE); 32800 Da (1 * 32800, 1 * 27000, SDS-PAGE); 60000 Da (gel filtration)
pH optimum: 8
Temperature optimum: 37 °C
pH stability: 7.5-9.5
Purification: from seed